Organism: Helicobacter pylori (strain Shi470)

Sub-pathway: chorismate from D-erythrose 4-phosphate and phosphoenolpyruvate
Step 2 of 7: 3-dehydroquinate synthase, gene aroB (HPSH_01470), UniProt B2USB4, EC 4.2.3.4
  7-phospho-2-dehydro-3-deoxy-D-arabino-heptonate = 3-dehydroquinate + phosphate [RHEA:21968]
  Cofactors: Co(2+), Zn(2+), NAD(+)
  Location: Cytoplasm
  Function: Catalyzes the conversion of 3-deoxy-D-arabino-heptulosonate 7-phosphate (DAHP) to dehydroquinate (DHQ).
  Evidence for the pathway: by sequence model
Step 3 of 7: 3-dehydroquinate dehydratase, gene aroQ (HPSH_02125), UniProt B2USP3, EC 4.2.1.10
  3-dehydroquinate = 3-dehydroshikimate + H2O [RHEA:21096]
  Evidence for the pathway: by sequence model
Step 5 of 7: Shikimate kinase, gene aroK (HPSH_00795), UniProt B2URY7, EC 2.7.1.71
  shikimate + ATP = 3-phosphoshikimate + ADP + H(+) [RHEA:13121]
  Cofactors: Mg(2+)
  Location: Cytoplasm
  Function: Catalyzes the specific phosphorylation of the 3-hydroxyl group of shikimic acid using ATP as a cosubstrate.
  Evidence for the pathway: by sequence model
Step 6 of 7: 3-phosphoshikimate 1-carboxyvinyltransferase, gene aroA (HPSH_05400), UniProt B2UUF9, EC 2.5.1.19
  3-phosphoshikimate + phosphoenolpyruvate => 5-O-(1-carboxyvinyl)-3-phosphoshikimate + phosphate [RHEA:21256]
  Location: Cytoplasm
  Evidence for the pathway: by sequence model
Step 7 of 7: Chorismate synthase, gene aroC (HPSH_03540), UniProt B2UTG3, EC 4.2.3.5
  5-O-(1-carboxyvinyl)-3-phosphoshikimate = chorismate + phosphate [RHEA:21020]
  Cofactors: FMNH2
  Function: Catalyzes the anti-1,4-elimination of the C-3 phosphate and the C-6 proR hydrogen from 5-enolpyruvylshikimate-3-phosphate (EPSP) to yield chorismate, which is the branch point compound that serves as the starting substrate for the three terminal pathways of aromatic amino acid biosynthesis. This reaction introduces a second double bond into the aromatic ring system.
  Evidence for the pathway: by sequence model

Pathway: chorismate biosynthesis (metabolic intermediate biosynthesis) in Helicobacter pylori (strain Shi470).
